A lipid-related gene of Arabidopsis thaliana (LIPID MAPS Proteome Database).

GO function: hydrolase activity (IEA)
GO process: lipid metabolic process (IEA)
Domains: Alpha/Beta hydrolase fold; Fungal lipase-like domain; P-loop containing nucleoside triphosphate hydrolase

Name of this entry: AT3G07400, lipase class 3 family protein (Arabidopsis thaliana).